YHR214C-C (SGD:S000007421)
GO-CAM causal activity model. Organism: Saccharomyces cerevisiae S288C.

Annotated activities:
- YHR214C-C has RNA binding [sequence similarity: PMID 9582191]
- YHR214C-C acts in retrotransposition [sequence similarity: PMID 9582191]
Other statements:
- YHR214C-C (located in retrotransposon nucleocapsid) [sequence similarity: PMID 9582191]